L-threonine biosynthesis in Staphylococcus aureus (strain USA300)

Class: Amino-acid biosynthesis

Sub-pathway: L-threonine from L-aspartate
Step 4 of 5: Homoserine kinase, gene thrB (SAUSA300_1228), UniProt Q2FHA3, EC 2.7.1.39
  L-homoserine + ATP = O-phospho-L-homoserine + ADP + H(+) [RHEA:13985]
  Location: Cytoplasm
  Evidence for the pathway: by sequence model
